Anaplerotic Reactions in Escherichia coli O157:H7 str. TW14359
Subsystem of iECSP_1301, a genome-scale metabolic model of Escherichia coli O157:H7 str. TW14359. It holds 8 reactions and 9 genes.

1. Isocitrate lyase (ICL), EC 4.1.3.1
   Isocitrate → Glyoxylate + Succinate  (cytosol)
   Genes: aceA [ECSP_5084]

2. Malate synthase (MALS), EC 2.3.3.9
   Acetyl-CoA + Glyoxylate + H2O → CoA + H+ + L-Malate  (cytosol)
   Genes: aceB [ECSP_5083]

3. Malic enzyme (NAD) (ME1), EC 1.1.1.38, 1.1.1.39
   L-Malate + NAD+ → CO2 + NADH + Pyruvate  (cytosol)
   Genes: sfcA [ECSP_1963]

4. Malic enzyme (NADP) (ME2), EC 1.1.1.40
   L-Malate + NADP+ → CO2 + NADPH + Pyruvate  (cytosol)
   Genes: maeB [ECSP_3401]

5. Inorganic diphosphatase (PPA), EC 3.6.1.1
   H2O + Diphosphate → H+ + 2 Phosphate  (cytosol)
   Genes: surE [ECSP_3692] or ppa [ECSP_5327] or ppx [ECSP_3441]

6. Inorganic triphosphatase (PPA2), EC 3.6.1.25
   H2O + Inorganic triphosphate → H+ + Phosphate + Diphosphate  (cytosol)
   Genes: ppx [ECSP_3441] or surE [ECSP_3692]

7. Phosphoenolpyruvate carboxylase (PPC), EC 4.1.1.31
   CO2 + H2O + Phosphoenolpyruvate → H+ + Oxaloacetate + Phosphate  (cytosol)
   Genes: ppc [ECSP_5025]

8. Phosphoenolpyruvate carboxykinase (PPCK), EC 4.1.1.49
   ATP + Oxaloacetate → ADP + CO2 + Phosphoenolpyruvate  (cytosol)
   Genes: pck [ECSP_4353]

Genes: aceA, aceB, sfcA, maeB, surE, ppa, ppx, ppc, pck